A KEGG ortholog group

Pathways:
- Lysosome (map04142)

This ortholog is lysosome-associated membrane glycoprotein 5.
KEGG ortholog K28774
Symbol: LAMP5

Genes in model organisms:
- Homo sapiens (human): LAMP5
- Drosophila melanogaster (fruit fly): CG32225
- Rattus norvegicus (rat): Lamp5
- Danio rerio (zebrafish): lamp5
